Text mining of the figure suggests these Homo sapiens genes: DDR1, DDR2, RELB
Text mining of the figure suggests these Mus musculus genes: Ddr1, Ddr2, Relb

Caption: BRAF‐mutated melanoma cells adapt to BRAF/MEK inhibition by turning on a drug‐tolerant pathway that is initiated by collagen‐rich environments interacting with cancer cell DDR. Clustered DDR activates the non‐canonical NF‐κB2 (p52/RelB) pathway that is therapeutically targetable with clinically approved DDR inhibitor such as imatinib or with preclinically tested NIK inhibitors.
Paper: Targeting Discoidin Domain Receptors DDR1 and DDR2 overcomes matrix‐mediated tumor cell adaptation and tolerance to BRAF‐targeted therapy in melanoma. Ilona Berestjuk, et al. EMBO Mol Med. 2022 Feb 7;14(2):e11814. PMC8819497, F9
Pathway figure: DDR‐dependent matrix‐mediated drug resistance (MMDR) to MAPK‐targeting therapies in melanoma
